Rps15a (MGI:MGI:2389091)
Organism: Mus musculus
Type: Gene Ontology causal activity model

Other statements:
- Rps15a (located in mitochondrion) [high throughput direct assay: PMID 18614015]